Curated chemical-gene interactions, Comparative Toxicogenomics Database (part 3 of 18)
Organism: Homo sapiens

- BRAF (PMID 38423379)
- CBR1 (PMID 18755171)
- CCAR1 (PMID 23826121)
- CCNB1 (PMID 17320279)
- CDKN1A (PMID 12006519)
- CDKN1B (PMID 17935137)
- CTSD (PMID 18566016)
- EDN1 (PMID 17974986)
- ESR1 (PMID 19351845)
- FABP4 (PMID 39922518)
- FAS (PMID 11779855)
- GEN1 (PMID 24980922)
- GSTP1 (PMID 14623254)
- H2AX (PMID 22302033)
- HMOX1 (PMID 26260164)
- JUN (PMID 15585644)
- MAP3K20 (PMID 29105997)
- MDM2 (PMID 14665630)
- NOS2 (PMID 15695394)
- PADI4 (PMID 29425503)
- PLAU (PMID 15557793)
- PRL (PMID 18681966)
- RAB7A (PMID 37820772)
- RBL2 (PMID 16537896)
- RPS27L (PMID 18056458)
- RRM2B (PMID 26025680)
- SFN (PMID 24816189)
- SMAD7 (PMID 18606404)
- SQSTM1 (PMID 21184746)
- STAT3 (PMID 17920763)
- TFAP2A (PMID 16204029)
- TGM2 (PMID 37446117)
- THBD (PMID 17172434)
- TNF (PMID 32335150)
- TNFSF10 (PMID 19106633)
- TOP2A (PMID 17351394)
- TP53 (PMID 10969820)
- TP73 (PMID 17716971)

The compound results in decreased expression of protein:
- BUB1B, CDK1, CENPA, CHEK1, MAD2L1 (PMID 15870702)
- MT-CO1, NFE2L1, PPARGC1A, SOD2, UCP2 (PMID 26781513)
- COX4I1, CS, NRF1, TFAM, VDAC1 (PMID 28456571)
- BECN1, NFE2L2, PTGS2, RELA (PMID 26969377)
- LAMP1, LAMP2, TOMM20 (PMID 31226464)
- SMAD2, SMAD3, SMAD4 (PMID 18606404)
- BIRC2, XIAP (PMID 15359644)
- CCND1, CCNE1 (PMID 16036217)
- CDKN1A, CFLAR (PMID 14601052)
- CREBBP, VEGFA (PMID 17498666)
- EP300, RAD51 (PMID 10344722)
- FCGR3A, FUT4 (PMID 17852453)
- MFN2, SQSTM1 (PMID 29729358)
- MMP2, MMP9 (PMID 33507000)
- TICAM1, TLR3 (PMID 29959987)
- ABCB1 (PMID 25339540)
- ABCC1 (PMID 33775688)
- BAG2 (PMID 39442788)
- BAX (PMID 38423379)
- BCL2 (PMID 11779855)
- BCL2L1 (PMID 16843435)
- BCL2L11 (PMID 17339365)
- BIRC5 (PMID 16108013)
- CCNB1 (PMID 15141020)
- CEBPA (PMID 19662097)
- DDIT3 (PMID 17912235)
- E2F1 (PMID 24816189)
- HK2 (PMID 16595493)
- HNRNPK (PMID 19747914)
- MAPT (PMID 16930453)
- MCL1 (PMID 17935137)
- MIR18A (PMID 34648132)
- MME (PMID 16997790)
- MYC (PMID 39267350)
- PCNA (PMID 36634904)
- PPARG (PMID 27417252)
- PROCR (PMID 17172434)
- RBL1 (PMID 16537896)
- UBE2C (PMID 27129209)

The compound results in increased phosphorylation of protein:
- NBN, NUCKS1, RNF169, SETX, TP53BP1, UIMC1 (PMID 38367682)
- MAPK1, MAPK14, MAPK3, MAPK9 (PMID 15557793)
- CHUK, IKBKB, NFKBIA (PMID 18463201)
- EGFR, MAP2K1, MAP2K2 (PMID 17974986)
- FOXO1, FOXO3, MDM2 (PMID 17935137)
- AKT1, GSK3B (PMID 17339365)
- ATM, H2AX (PMID 15489221)
- CHEK1, CHEK2 (PMID 17085670)
- IKBKG, RELA (PMID 32024692)
- AKR7A2 (PMID 30817976)
- CDK1 (PMID 19074854)
- EIF4E (PMID 29112301)
- JUN (PMID 15585644)
- MAPK8 (PMID 15917298)
- TP53 (PMID 15177039)
- WEE1 (PMID 20826841)

The compound results in increased activity of protein:
- AR, ESR1, NR1H4 (PMID 25257666)
- BAK1, CASP2 (PMID 15917298)
- CDKN1A, TP53 (PMID 15141020)
- NFKB1, RELA (PMID 15571967)
- ABCB1 (PMID 15501994)
- ATM (PMID 22927544)
- CASP3 (PMID 10766178)
- CASP6 (PMID 17437844)
- CASP7 (PMID 11502879)
- CASP8 (PMID 15868924)
- CASP9 (PMID 11779855)
- EDN1 (PMID 7665224)
- FAS (PMID 17970047)
- GATA1 (PMID 14623254)
- GPX1 (PMID 15473893)
- MAPK8 (PMID 15880572)
- PARP1 (PMID 15456408)
- PTEN (PMID 11707646)

The compound results in decreased phosphorylation of protein:
- BOD1L1, CCAR2, LMNB1, MDC1, SP1, TPR, VIM, XRCC1, ZNF830 (PMID 38367682)
- CTNNB1, MAPK1, MAPK3 (PMID 23956100)
- AKT1 (PMID 15494689)
- BAD (PMID 17359293)
- KLF5 (PMID 32173973)
- NOS3 (PMID 31066085)
- RB1 (PMID 15141020)

The compound affects the activity of protein:
- CASP3, CASP6, CASP7, CASP8, CASP9, MAP2K3, MAP2K4, MAP2K6, MAPK14, MAPK8 (PMID 15870702)
- CDK1, CDK2 (PMID 16036217)
- GSR (PMID 16160061)
- MMP9 (PMID 35218280)
- SP1 (PMID 17108358)
- TOP2A (PMID 19182879)
- TP53 (PMID 35435491)

The compound results in decreased activity of protein:
- AR, ESR1, NR1H4, PPARD, PPARG, VDR (PMID 25257666)
- CAT (PMID 33331091)
- CDK2 (PMID 25124555)
- MT-CO2 (PMID 16278810)
- HIF1A (PMID 17498666)
- NR3C1 (PMID 19255438)
- SOD2 (PMID 10656287)
- TGFB1 (PMID 18606404)

The compound results in increased metabolism of protein:
- PSMA1, PSMA2, PSMA3, PSMA4, PSMA5, PSMA6, PSMA7, PSMB2, PSMB3, PSMB7 (PMID 17346995)

The compound affects the localization of protein:
- NFKB1, REL, RELA (PMID 15870702)
- BAX (PMID 15456408)
- CYCS (PMID 16749863)
- KDM8 (PMID 26025680)
- PDIA3 (PMID 39097071)
- TP53 (PMID 19363521)
- XIAP (PMID 15359644)

The compound results in increased expression of:
- ABCB1 (PMID 15736412)
- BTG2 (PMID 18840609)
- CCNA2 (PMID 16284694)
- CDKN1A (PMID 20346999)
- MIR664A (PMID 35134991)
- NORAD (PMID 37406984)
- RELA (PMID 15911101)
- TP53 (PMID 16013437)

The compound results in increased expression of protein modified form:
- ATM (PMID 21184746)
- CASP1 (PMID 24885895)
- CASP3 (PMID 29105997)
- CASP9 (PMID 31226464)
- H2AX (PMID 35690182)
- PARP1 (PMID 31101655)
- TP53 (PMID 16857806)
- YAP1 (PMID 21214929)

The compound results in increased cleavage of protein:
- CASP3, CASP9 (PMID 15555623)
- CASP7 (PMID 17653088)
- CASP8 (PMID 18071906)
- F2 (PMID 21865289)
- LMNA (PMID 18840609)
- PARP1 (PMID 10766178)

The compound results in decreased expression of:
- MIR1270, MIR27A, MIR30D, MIRLET7G (PMID 35134991)
- CCNB1 (PMID 20222868)
- MIR873 (PMID 35524977)

The compound results in increased degradation of protein:
- CCND1 (PMID 22751436)
- DFFA (PMID 12370496)
- NFKBIA (PMID 15899819)
- PARP1 (PMID 17418594)
- SQSTM1 (PMID 22927544)

The compound affects the cleavage of protein:
- BID, PARP1, PTK2 (PMID 15870702)

The compound analog results in increased cleavage of protein:
- CASP3, CASP8, PARP1 (PMID 15981920)

The compound results in increased secretion of protein:
- GPT, LDHA (PMID 38364893)
- HMGB1 (PMID 27807322)

The compound results in decreased expression of protein modified form:
- AKT1, BAD (PMID 16438844)

The compound results in increased expression of mRNA alternative form:
- CASP2 (PMID 14757846)
- RARB (PMID 17608728)

The compound analog results in increased activity of protein:
- CASP9 (PMID 15981920)
- GATA1 (PMID 17097070)

The compound results in increased expression of mRNA mutant form:
- KRAS, TP53 (PMID 38423379)

The compound results in increased localization of protein:
- NFKB1, RELA (PMID 18463201)

The compound results in increased nitrosation of protein:
- ABCC3 (PMID 18463201)

The compound analog binds to protein:
- ALB (PMID 16211657)

The compound results in decreased expression of promoter:
- BIRC5 (PMID 12517802)

The compound results in increased splicing of mRNA:
- CASP2 (PMID 14757846)

The compound results in increased expression of protein alternative form:
- CEBPB (PMID 30482226)

The compound results in decreased ubiquitination of protein mutant form:
- CFTR (PMID 17762173)

The compound results in increased folding of protein mutant form:
- CFTR (PMID 17762173)

The compound analog results in increased expression of protein:
- FAS (PMID 15981920)

The compound analog results in increased expression of mRNA:
- GATA1 (PMID 17097070)

The compound affects the phosphorylation of protein:
- HMGA1 (PMID 38367682)

The compound results in increased expression of protein mutant form:
- KRAS (PMID 38423379)

The compound results in increased lipidation of protein:
- MAP1LC3B (PMID 26969377)

The compound affects the degradation of protein:
- NFKBIA (PMID 15870702)

The compound binds to protein:
- NOLC1 (PMID 17129415)

The compound results in decreased expression of mRNA mutant form:
- PIK3CA (PMID 38423379)

The compound affects the metabolism of protein:
- PROC (PMID 17172434)

The compound results in increased methylation of promoter:
- SCNN1G (PMID 15564131)

The compound results in decreased localization of protein:
- SOX17 (PMID 24154490)

The compound results in increased ribosylation of protein:
- SP1 (PMID 22293659)

The compound results in decreased expression of mRNA alternative form:
- TERT (PMID 15003732)

The compound results in decreased secretion of protein:
- THBS1 (PMID 16962673)

The compound results in increased acetylation of protein:
- TP53 (PMID 16826403)

The compound results in increased acetylation of protein mutant form:
- TP53 (PMID 27129209)

The compound results in increased glutathionylation of protein:
- TP53 (PMID 17555331)

The compound results in increased stability of protein:
- TP53 (PMID 25124555)

The compound results in decreased sumoylation of protein:
- TRIM28 (PMID 17079232)

Interactions in context:
- AAMDC protein affects the susceptibility to the compound (PMID 16217747)
- ABCA2 mRNA results in decreased susceptibility to the compound (PMID 16928819)
- ABCA3 mRNA results in decreased susceptibility to the compound (PMID 16928819)
- [2-(1-hydroxy-4-oxocyclohexa-2,5-dienyl)pyran-4-one results in increased susceptibility to the compound] which results in decreased expression of ABCB1 protein (PMID 28987325)
- 5,3'-dihydroxy-3,6,7,8,4'-pentamethoxyflavone inhibits the reaction [[ABCB1 protein results in decreased susceptibility to the compound] promotes the reaction [Tetradecanoylphorbol Acetate results in increased expression of ABCB1 mRNA]] (PMID 20438634, 20438634)
- ABCB1 affects the susceptibility to the compound (PMID 12174371)
- ABCB1 mRNA results in decreased susceptibility to the compound (PMID 15765123, 16044152, 16322897)
- ABCB1 mRNA results in increased susceptibility to the compound (PMID 15239142)
- ABCB1 promoter modified form results in decreased susceptibility to the compound (PMID 16356834)
- ABCB1 protein affects the reaction [the compound results in decreased susceptibility to Paraquat] (PMID 23220037)
- ABCB1 protein affects the susceptibility to the compound (PMID 17085340, 24998637, 25824409)
- ABCB1 protein affects the transport of the compound (PMID 16499877)
- ABCB1 protein inhibits the reaction [germacrone results in increased susceptibility to the compound] (PMID 29655913)
- ABCB1 protein inhibits the reaction [Ursolic Acid results in increased susceptibility to the compound] (PMID 33009882)
- ABCB1 protein results in decreased abundance of the compound (PMID 15861398)
- ABCB1 protein results in decreased export of the compound (PMID 16936711)
- ABCB1 protein results in decreased secretion of the compound (PMID 15967469)
- ABCB1 protein results in decreased susceptibility to the compound (PMID 11313874, 11355955, 12646961)
- [ABCB1 protein results in decreased susceptibility to the compound] affects the reaction [5,3'-dihydroxy-3,6,7,8,4'-pentamethoxyflavone inhibits the reaction [Tetradecanoylphorbol Acetate results in increased expression of VEGFA mRNA]] (PMID 20438634)
- [ABCB1 protein results in decreased susceptibility to the compound] affects the reaction [eriodictyol inhibits the reaction [Tetradecanoylphorbol Acetate results in increased expression of VEGFA mRNA]] (PMID 20438634)
- [ABCB1 protein results in decreased susceptibility to the compound] inhibits the reaction [Quercetin results in increased cleavage of PARP1 protein] (PMID 20438634)
- [ABCB1 protein results in decreased susceptibility to the compound] promotes the reaction [Tetradecanoylphorbol Acetate results in increased expression of ABCB1 mRNA] (PMID 20438634, 20438634)
- ABCB1 protein results in decreased uptake of the compound (PMID 17526808, 17947497, 20041327)
- ABCB1 protein results in increased export of and results in decreased susceptibility to the compound (PMID 18829547)
- ABCB1 protein results in increased export of the compound (PMID 15112361, 17483874, 25058526)
- ABCB1 protein results in increased transport of and affects the susceptibility to the compound (PMID 18461970)
- ABCB1 protein results in increased transport of the compound (PMID 12708479)
- ABCB1 protein results in increased uptake of the compound (PMID 27318188)
- ABCB1 results in decreased susceptibility to the compound (PMID 19232821)
- abemaciclib inhibits the reaction [ABCB1 protein results in increased export of the compound] (PMID 27816545)
- Acetaminophen promotes the reaction [ABCB1 protein results in decreased uptake of the compound] (PMID 17526808)
- Acetylcysteine affects the reaction [[gambogic acid affects the reaction [ABCB1 protein affects the susceptibility to the compound]] which affects the cleavage of CASP7 protein] (PMID 25824409)
- Acetylcysteine affects the reaction [[gambogic acid affects the reaction [ABCB1 protein affects the susceptibility to the compound]] which affects the cleavage of PARP1 protein] (PMID 25824409)
- Beclomethasone inhibits the reaction [ABCB1 protein results in decreased susceptibility to the compound] (PMID 16442095)
- betulin inhibits the reaction [ABCB1 protein results in decreased susceptibility to the compound] (PMID 33321149)
- [Bortezomib co-treated with the compound] results in decreased expression of ABCB1 protein (PMID 33775688)
- Carvedilol inhibits the reaction [ABCB1 protein results in increased transport of the compound] (PMID 12708479)
- [Carvedilol inhibits the reaction [ABCB1 protein results in increased transport of the compound]] which results in decreased susceptibility to the compound (PMID 12708479)
- [Carvedilol results in decreased activity of ABCB1 protein] which results in increased susceptibility to the compound (PMID 10571255)
- CEP 33779 inhibits the reaction [ABCB1 protein results in decreased susceptibility to the compound] (PMID 25058526)
- CEP 33779 inhibits the reaction [ABCB1 protein results in increased export of the compound] (PMID 25058526)
- Chlorpyrifos inhibits the reaction [ABCB1 protein results in increased export of the compound] (PMID 8917702)
- CJX1, amlodipine derivative inhibits the reaction [ABCB1 protein results in decreased secretion of the compound] (PMID 15967469)
- Clotrimazole inhibits the reaction [ABCB1 protein results in increased export of the compound] (PMID 8917702)
- Crizotinib inhibits the reaction [ABCB1 protein results in decreased susceptibility to the compound] (PMID 22233293)
- Cycloserine inhibits the reaction [ABCB1 protein results in decreased susceptibility to the compound] (PMID 34915026)
- Cyclosporine inhibits the reaction [ABCB1 protein results in decreased susceptibility to the compound] (PMID 17947497, 7905786)
- Cyclosporine inhibits the reaction [ABCB1 protein results in decreased uptake of the compound] (PMID 17947497)
- desisobutyrylciclesonide inhibits the reaction [ABCB1 protein results in decreased susceptibility to the compound] (PMID 16442095)
- [Digoxin results in increased expression of ABCB1] which results in decreased susceptibility to the compound (PMID 19647009)
- [the compound co-treated with IL6 protein] results in increased expression of ABCB1 protein (PMID 29341321)
- the compound inhibits the reaction [ABCB1 protein results in increased export of the compound] (PMID 33321149)
- [the compound results in increased expression of ABCB1 protein] which results in decreased susceptibility to Paraquat (PMID 23220037)
- Endosulfan inhibits the reaction [ABCB1 protein results in increased export of the compound] (PMID 8917702)
- eriodictyol inhibits the reaction [[ABCB1 protein results in decreased susceptibility to the compound] promotes the reaction [Tetradecanoylphorbol Acetate results in increased expression of ABCB1 mRNA]] (PMID 20438634, 20438634)
- Flupenthixol analog inhibits the reaction [ABCB1 protein results in decreased susceptibility to the compound] (PMID 7905786)
- fumonisin B1 inhibits the reaction [ABCB1 protein results in decreased susceptibility to the compound] (PMID 34915026)
- gambogic acid affects the reaction [ABCB1 protein affects the susceptibility to the compound] (PMID 25824409)
- [gambogic acid affects the reaction [ABCB1 protein affects the susceptibility to the compound]] which affects the cleavage of CASP7 protein (PMID 25824409)
- [gambogic acid affects the reaction [ABCB1 protein affects the susceptibility to the compound]] which affects the cleavage of PARP1 protein (PMID 25824409)
- germacrone inhibits the reaction [the compound results in increased expression of ABCB1 mRNA] (PMID 29655913)
- germacrone inhibits the reaction [the compound results in increased expression of ABCB1 protein] (PMID 29655913)
- Glutathione inhibits the reaction [the compound results in increased expression of ABCB1 mRNA] (PMID 35478211)
- GSK 1363089 inhibits the reaction [ABCB1 protein results in decreased susceptibility to the compound] (PMID 38367674)
- Haloperidol inhibits the reaction [ABCB1 protein results in decreased susceptibility to the compound] (PMID 15946544)
- HIF1A protein affects the reaction [[the compound co-treated with IL6 protein] results in increased expression of ABCB1 protein] (PMID 29341321)
- [[[[Hyaluronic Acid binds to CD44 protein] which results in increased expression of and results in increased activity of EP300 protein] which results in increased acetylation of and results in increased activity of CTNNB1 protein] which results in increased expression of ABCB1 protein] inhibits the reaction [the compound results in increased activity of CASP3 protein] (PMID 19047049)
- [[[[Hyaluronic Acid binds to CD44 protein] which results in increased expression of and results in increased activity of EP300 protein] which results in increased acetylation of and results in increased activity of RELA protein] which results in increased expression of ABCB1 protein] inhibits the reaction [the compound results in increased activity of CASP3 protein] (PMID 19047049)
- hydramethylnon inhibits the reaction [ABCB1 protein results in increased export of the compound] (PMID 8917702)
- Ivermectin inhibits the reaction [ABCB1 protein results in increased export of the compound] (PMID 8917702)
- kaempferol inhibits the reaction [[ABCB1 protein results in decreased susceptibility to the compound] promotes the reaction [Tetradecanoylphorbol Acetate results in increased expression of ABCB1 mRNA]] (PMID 20438634, 20438634)
- Ketoconazole inhibits the reaction [the compound results in increased expression of ABCB1 mRNA] (PMID 35478211)
- Lapatinib inhibits the reaction [ABCB1 protein results in increased export of and results in decreased susceptibility to the compound] (PMID 18829547)
- Loperamide inhibits the reaction [the compound results in increased expression of ABCB1 mRNA] (PMID 34719826)
- Meloxicam inhibits the reaction [the compound results in increased activity of ABCB1 protein] (PMID 15501994)
- Meloxicam inhibits the reaction [the compound results in increased expression of ABCB1 protein] (PMID 15501994)
- Metformin inhibits the reaction [the compound results in increased expression of ABCB1 mRNA] (PMID 21054339)
- Mometasone Furoate inhibits the reaction [ABCB1 protein results in decreased susceptibility to the compound] (PMID 16442095)
- N-cyano-1-((3,4-dimethoxyphenyl)methyl)-3,4-dihydro-6,7-dimethoxy-N'-octyl-2(1H)-isoquinoline-carboximidamide inhibits the reaction [ABCB1 protein results in decreased susceptibility to the compound] (PMID 24321342)
- [Ouabain results in increased expression of ABCB1] which results in decreased susceptibility to the compound (PMID 19647009)
- [Paclitaxel results in increased expression of ABCB1] which results in decreased susceptibility to the compound (PMID 21833476)
- Paliperidone Palmitate inhibits the reaction [ABCB1 protein results in decreased export of the compound] (PMID 16936711)
- Parathion inhibits the reaction [ABCB1 protein results in increased export of the compound] (PMID 8917702)
- [Pentoxifylline co-treated with the compound] results in decreased expression of ABCB1 protein (PMID 33775688)
- pluronic block copolymer p85 inhibits the reaction [the compound results in increased expression of ABCB1 protein] (PMID 16579640)
- psorospermin inhibits the reaction [ABCB1 protein results in decreased susceptibility to the compound] (PMID 7083125)
- [Quercetin co-treated with the compound] results in decreased expression of ABCB1 protein (PMID 25339540)
- Quercetin inhibits the reaction [[ABCB1 protein results in decreased susceptibility to the compound] promotes the reaction [Tetradecanoylphorbol Acetate results in increased expression of ABCB1 mRNA]] (PMID 20438634, 20438634)
- Quercetin inhibits the reaction [the compound results in increased expression of ABCB1 mRNA] (PMID 25687049)
- [RAB6C protein affects the expression of ABCB1 mRNA] which affects the susceptibility to the compound (PMID 18992151)
- [Resveratrol co-treated with the compound] results in decreased expression of ABCB1 mRNA (PMID 24161697)
- [[Resveratrol co-treated with the compound] results in decreased expression of ABCB1 mRNA] which results in increased uptake of the compound (PMID 24161697)
- [Resveratrol results in increased susceptibility to the compound] which results in decreased expression of ABCB1 mRNA (PMID 24926353)
- [Resveratrol results in increased susceptibility to the compound] which results in decreased expression of ABCB1 protein (PMID 24926353)
- [Rifampin binds to and results in increased activity of NR1I2 protein] promotes the reaction [ABCB1 protein results in decreased uptake of the compound] (PMID 20041327)
- Risperidone inhibits the reaction [ABCB1 protein results in decreased export of the compound] (PMID 16936711)
- terameprocol inhibits the reaction [the compound results in increased expression of ABCB1 mRNA] (PMID 16544145)
- [[Tretinoin co-treated with romidepsin] results in increased expression of ABCB1 mRNA] which results in decreased susceptibility to the compound (PMID 16223781)
- tryptoquivaline inhibits the reaction [ABCB1 protein results in increased export of the compound] (PMID 18829547)
- valspodar inhibits the reaction [ABCB1 protein results in decreased susceptibility to the compound] (PMID 17947497)
- valspodar inhibits the reaction [ABCB1 protein results in decreased uptake of the compound] (PMID 17947497)
- valspodar inhibits the reaction [[[Tretinoin co-treated with romidepsin] results in increased expression of ABCB1 mRNA] which results in decreased susceptibility to the compound] (PMID 16223781)
- Verapamil inhibits the reaction [ABCB1 protein results in decreased susceptibility to the compound] (PMID 17947497, 22233293, 24321342)
- Verapamil inhibits the reaction [ABCB1 protein results in decreased uptake of the compound] (PMID 17526808, 17947497)
- Verapamil inhibits the reaction [ABCB1 protein results in increased export of the compound] (PMID 33321149, 8917702)
- Verapamil inhibits the reaction [ABCB1 protein results in increased transport of the compound] (PMID 12708479)
- Verapamil inhibits the reaction [the compound results in increased activity of ABCB1 protein] (PMID 17526808)
- [Verapamil results in decreased activity of ABCB1 protein] which results in increased susceptibility to the compound (PMID 10571255)
- withaferin A inhibits the reaction [[ABCB1 protein results in decreased susceptibility to the compound] promotes the reaction [Tetradecanoylphorbol Acetate results in increased expression of ABCB1 mRNA]] (PMID 20438634, 20438634)
- ABCB4 protein results in decreased susceptibility to the compound (PMID 11313874)
- Colforsin inhibits the reaction [the compound results in increased expression of ABCB4 mRNA] (PMID 12926078)
- ABCB5 protein results in decreased susceptibility to the compound (PMID 15899824)
- ABCB5 protein results in increased secretion of the compound (PMID 15899824)
- ABCC1 affects the susceptibility to the compound (PMID 12174371)
- ABCC1 mRNA affects the susceptibility to the compound (PMID 20350534)
- ABCC1 protein affects the susceptibility to the compound (PMID 9096673, 9334814)
- ABCC1 protein affects the transport of the compound (PMID 15581632)
- ABCC1 protein mutant form affects the transport of the compound (PMID 15581632)
- ABCC1 protein results in decreased susceptibility to the compound (PMID 10900222, 11560771, 11778547)
- ABCC1 protein results in increased susceptibility to the compound (PMID 12504668)
- ABCC1 results in decreased susceptibility to the compound (PMID 15548710, 19232821)
- Acetylcysteine promotes the reaction [ABCC1 protein results in decreased susceptibility to the compound] (PMID 15473893)
- [Bortezomib co-treated with the compound] results in decreased expression of ABCC1 protein (PMID 33775688)
- Buthionine Sulfoximine analog inhibits the reaction [Acetylcysteine promotes the reaction [ABCC1 protein results in decreased susceptibility to the compound]] (PMID 15473893)
- buthionine sulfoximine ethyl ester promotes the reaction [ABCC1 protein results in increased susceptibility to the compound] (PMID 12504668)
- [the compound co-treated with IL6 protein] results in increased expression of ABCC1 protein (PMID 29341321)
- the compound inhibits the reaction [ABCC1 protein affects the transport of Vincristine] (PMID 10685512)
- the compound promotes the reaction [JUN protein binds to ABCC1 promoter] (PMID 15880572)
- [the compound results in decreased expression of ABCC1 mRNA] which results in increased susceptibility to Indomethacin (PMID 16331495)
- epigallocatechin gallate affects the reaction [the compound affects the expression of ABCC1 protein] (PMID 35218280)
- [Estradiol results in increased expression of ABCC1 mRNA] which results in increased susceptibility to the compound (PMID 28323900)
- GCLC protein inhibits the reaction [ABCC1 protein results in decreased susceptibility to the compound] (PMID 11560771)
- [Glycyrrhetinic Acid affects the activity of ABCC1 protein] which affects the susceptibility to the compound (PMID 18204840)
- Haloperidol inhibits the reaction [ABCC1 protein results in decreased susceptibility to the compound] (PMID 15946544)
- Heparin affects the reaction [ABCC1 protein affects the transport of the compound] (PMID 17352253)
- HIF1A protein affects the reaction [[the compound co-treated with IL6 protein] results in increased expression of ABCC1 protein] (PMID 29341321)
- Indomethacin inhibits the reaction [ABCC1 protein results in decreased susceptibility to the compound] (PMID 17940500)
- [MYCN protein affects the expression of ABCC1 mRNA] which affects the susceptibility to the compound (PMID 10348353)
- [Pentoxifylline co-treated with the compound] results in decreased expression of ABCC1 protein (PMID 33775688)
- [Resveratrol co-treated with the compound] results in decreased expression of ABCC1 mRNA (PMID 24161697)
- [[Resveratrol co-treated with the compound] results in decreased expression of ABCC1 mRNA] which results in increased uptake of the compound (PMID 24161697)
- [Resveratrol results in decreased expression of ABCC1] which results in increased uptake of the compound (PMID 20350534)
- Verapamil inhibits the reaction [ABCC1 protein results in decreased susceptibility to the compound] (PMID 7954421)
- verlukast inhibits the reaction [ABCC1 protein results in decreased susceptibility to the compound] (PMID 15180633, 25058526)
- ABCC3 protein results in decreased susceptibility to the compound (PMID 15695394, 15884115, 15901850)
- Simvastatin promotes the reaction [the compound results in increased nitrosation of ABCC3 protein] (PMID 18463201)
- ABCC5 protein results in decreased susceptibility to the compound (PMID 15897250)
- ABCG2 mutant form inhibits the reaction [ERBB2 results in decreased susceptibility to the compound] (PMID 21712253)
- ABCG2 protein affects the susceptibility to the compound (PMID 18382425)
- ABCG2 protein affects the transport of the compound (PMID 17273774)
- ABCG2 protein results in decreased susceptibility to the compound (PMID 17938326)
- ABCG2 protein results in increased export of the compound (PMID 27816545)
- ABCG2 results in decreased abundance of and results in decreased susceptibility to the compound (PMID 19232821)
- abemaciclib inhibits the reaction [ABCG2 protein results in increased export of the compound] (PMID 27816545)
- Dactinomycin inhibits the reaction [the compound results in increased expression of ABCG2 mRNA] (PMID 20019844)
- [ERBB2 results in increased expression of ABCG2] which results in decreased susceptibility to the compound (PMID 21712253)
- Gefitinib inhibits the reaction [ABCG2 protein results in decreased susceptibility to the compound] (PMID 17938326)
- [[Gefitinib results in decreased activity of EGFR protein] which affects the localization of ABCG2 protein] which results in decreased export of the compound (PMID 17938326)
- [Paclitaxel results in decreased expression of ABCG2] which results in decreased susceptibility to the compound (PMID 21833476)
- Sunitinib inhibits the reaction [ABCG2 results in decreased abundance of and results in decreased susceptibility to the compound] (PMID 19232821)
- [the compound co-treated with 2,5,7,8-tetramethyl-2R-(4R,8R,12-trimethyltridecyl)chroman-6-yloxy acetic acid] results in increased phosphorylation of ABL1 protein (PMID 21214929)
- [[the compound co-treated with 2,5,7,8-tetramethyl-2R-(4R,8R,12-trimethyltridecyl)chroman-6-yloxy acetic acid] results in increased phosphorylation of ABL1 protein] which results in increased expression of TP73 protein (PMID 21214929)
- [[[the compound co-treated with 2,5,7,8-tetramethyl-2R-(4R,8R,12-trimethyltridecyl)chroman-6-yloxy acetic acid] results in increased phosphorylation of ABL1 protein] which results in increased expression of TP73 protein] which results in decreased expression of BCL2 protein (PMID 21214929)
- [[[the compound co-treated with 2,5,7,8-tetramethyl-2R-(4R,8R,12-trimethyltridecyl)chroman-6-yloxy acetic acid] results in increased phosphorylation of ABL1 protein] which results in increased expression of TP73 protein] which results in increased expression of BAX protein (PMID 21214929)
- [[[the compound co-treated with 2,5,7,8-tetramethyl-2R-(4R,8R,12-trimethyltridecyl)chroman-6-yloxy acetic acid] results in increased phosphorylation of ABL1 protein] which results in increased expression of TP73 protein] which results in increased expression of FAS protein (PMID 21214929)

Compound: Doxorubicin (MeSH D004317)
